Caption: Biosynthetic pathway of hinokiresinols.
Paper: The subunit composition of hinokiresinol synthase controls geometrical selectivity in norlignan formation. Shiro Suzuki, et al. Proc Natl Acad Sci U S A. 2007 Dec 26;104(52):21008-21013. PMC2409257, F1
Pathway figure: Biosynthetic pathway of hinokiresinols
